Relations of Homo sapiens TMEM144 in Comparative Toxicogenomics Database, through Pathway Commons
Gene-to-gene relations here were derived automatically, often by joining two papers through a shared chemical. They need not mean that one gene acts on the other.

TMEM144 has its expression controlled by NOG [PMID 27188386].
TMEM144 has its state changed by AQP7 [PMID 11972053, 32406909]; AQP9 [PMID 11972053, 19341753, 32406909]; AS3MT [PMID 28537708, 32406909]; CTSL [PMID 23968587, 32406909]; GSTO1 [PMID 16930657, 32406909]; PNP [PMID 12928150, 19248796, 32406909]; SLCO1B1 [PMID 16479312, 32406909].
TMEM144 is affected by 5-aza-2'-deoxycytidine [PMID 23300844]; BKM120 [PMID 36139627]; N(alpha)-methyl-L-tryptophan [PMID 31054353]; Resveratrol [PMID 23557933]; all-trans-retinoic acid [PMID 21934132]; aristolochic acid A [PMID 33212167]; arsenite(3-) [PMID 32406909]; benzo[a]pyrene [PMID 27901495]; bisphenol A [PMID 29275510, 30816183, 32528016, 34585602]; carbamazepine [PMID 25979313]; cisplatin [PMID 23300844]; cyclosporin A [PMID 20106945, 25562108, 27989131]; dorsomorphin [PMID 27188386]; doxorubicin [PMID 29803840]; entinostat [PMID 26272509, 27188386]; gold molecular entity [PMID 34973136]; mercury dibromide [PMID 26272509, 27188386]; p-chloromercuribenzoic acid [PMID 26272509, 27188386]; panobinostat [PMID 26272509, 27188386]; paracetamol [PMID 29067470]; phenylmercury acetate [PMID 26272509, 27188386]; polychlorobiphenyl [PMID 21334430]; potassium chromate [PMID 22714537]; sodium arsenite [PMID 22714537]; sotorasib [PMID 36139627].
TMEM144 is affected by sunitinib [PMID 31533062]; temozolomide [PMID 31758290]; trametinib [PMID 36139627]; trichostatin A [PMID 24935251, 26272509, 27188386]; triclosan [PMID 30510588]; tris(2-butoxyethyl) phosphate [PMID 29024780]; tunicamycin [PMID 29453283]; urethane [PMID 28818685]; valproic acid [PMID 23179753, 24383497, 25979313, 26272509, 27188386, 28001369 and 1 more]; vorinostat [PMID 26272509, 27188386].
TMEM144 is in a complex with G3BP1.